Folic Acid (part 19 of 43)
Mus musculus, Comparative Toxicogenomics Database, MeSH D005492

- [1,2-Dimethylhydrazine co-treated with Folic Acid] results in decreased expression of INTS8 mRNA (PMID 22206623)
- [1,2-Dimethylhydrazine co-treated with Folic Acid] results in decreased expression of INTS9 mRNA (PMID 22206623)
- [Methionine deficiency co-treated with Choline deficiency co-treated with Folic Acid deficiency] results in increased expression of INTU mRNA (PMID 20938992)
- [1,2-Dimethylhydrazine co-treated with Folic Acid] results in increased expression of IP6K1 mRNA (PMID 22206623)
- [Methionine deficiency co-treated with Choline deficiency co-treated with Folic Acid deficiency] results in decreased methylation of IP6K1 gene (PMID 20938992)
- [1,2-Dimethylhydrazine co-treated with Folic Acid] results in decreased expression of IP6K2 mRNA (PMID 22206623)
- [Methionine deficiency co-treated with Choline deficiency co-treated with Folic Acid deficiency] results in decreased expression of IPMK mRNA (PMID 20938992)
- [1,2-Dimethylhydrazine co-treated with Folic Acid] results in increased expression of IPO4 mRNA (PMID 22206623)
- Folic Acid inhibits the reaction [1,2-Dimethylhydrazine results in increased expression of IPO5 mRNA] (PMID 22206623)
- Folic Acid inhibits the reaction [1,2-Dimethylhydrazine results in decreased expression of IPO8 mRNA] (PMID 22206623)
- [Methionine deficiency co-treated with Choline deficiency co-treated with Folic Acid deficiency] results in decreased methylation of IPO9 gene (PMID 20938992)
- [Methionine deficiency co-treated with Choline deficiency co-treated with Folic Acid deficiency] results in decreased expression of IPP mRNA (PMID 20938992)
- [1,2-Dimethylhydrazine co-treated with Folic Acid] results in increased expression of IQCE mRNA (PMID 22206623)
- [1,2-Dimethylhydrazine co-treated with Folic Acid] results in increased expression of IQCF1 mRNA (PMID 22206623)
- [Methionine deficiency co-treated with Choline deficiency co-treated with Folic Acid deficiency] results in increased expression of IQCG mRNA (PMID 20938992)
- [Methionine deficiency co-treated with Choline deficiency co-treated with Folic Acid deficiency] results in increased methylation of IQCG gene (PMID 20938992)
- [1,2-Dimethylhydrazine co-treated with Folic Acid] results in decreased expression of IQGAP1 mRNA (PMID 22206623)
- [Methionine deficiency co-treated with Choline deficiency co-treated with Folic Acid deficiency] results in increased expression of IQGAP1 mRNA (PMID 20938992)
- [Methionine deficiency co-treated with Choline deficiency co-treated with Folic Acid deficiency] results in increased expression of IQGAP3 mRNA (PMID 20938992)
- Folic Acid inhibits the reaction [1,2-Dimethylhydrazine results in increased expression of IRAK1 mRNA] (PMID 22206623)
- [1,2-Dimethylhydrazine co-treated with Folic Acid] results in decreased expression of IRAK2 mRNA (PMID 22206623)
- [Methionine deficiency co-treated with Choline deficiency co-treated with Folic Acid deficiency] results in increased expression of IRAK3 mRNA (PMID 20938992)
- [1,2-Dimethylhydrazine co-treated with Folic Acid] results in increased expression of IRF1 mRNA (PMID 22206623)
- [1,2-Dimethylhydrazine co-treated with Folic Acid] results in decreased expression of IRF2 mRNA (PMID 22206623)
- [Methionine deficiency co-treated with Choline deficiency co-treated with Folic Acid deficiency] results in increased methylation of IRF2BP1 gene (PMID 20938992)
- [1,2-Dimethylhydrazine co-treated with Folic Acid] results in decreased expression of IRF2BP2 mRNA (PMID 22206623)
- [1,2-Dimethylhydrazine co-treated with Folic Acid] results in decreased expression of IRF6 mRNA (PMID 22206623)
- Folic Acid inhibits the reaction [1,2-Dimethylhydrazine results in increased expression of IRF7 mRNA] (PMID 22206623)
- [Methionine deficiency co-treated with Choline deficiency co-treated with Folic Acid deficiency] results in increased expression of IRF8 mRNA (PMID 20938992)
- [Methionine deficiency co-treated with Choline deficiency co-treated with Folic Acid deficiency] results in increased methylation of IRGC gene (PMID 20938992)
- [1,2-Dimethylhydrazine co-treated with Folic Acid] results in decreased expression of IRGM1 mRNA (PMID 22206623)
- [1,2-Dimethylhydrazine co-treated with Folic Acid] results in decreased expression of IRGM2 mRNA (PMID 22206623)
- [Methionine deficiency co-treated with Choline deficiency co-treated with Folic Acid deficiency] results in increased methylation of IRS1 gene (PMID 20938992)
- [Methionine co-treated with Choline co-treated with Folic Acid co-treated with Betaine co-treated with Vitamin B 12 co-treated with Zinc] results in decreased expression of IRS2 mRNA (PMID 33549593)
- [Methionine deficiency co-treated with Choline deficiency co-treated with Folic Acid deficiency] results in decreased methylation of IRX2 gene (PMID 20938992)
- [Methionine deficiency co-treated with Choline deficiency co-treated with Folic Acid deficiency] results in increased methylation of IRX5 gene (PMID 20938992)
- [Methionine deficiency co-treated with Choline deficiency co-treated with Folic Acid deficiency] results in decreased methylation of IRX6 gene (PMID 20938992)
- [1,2-Dimethylhydrazine co-treated with Folic Acid] results in decreased expression of ISCA1 mRNA (PMID 22206623)
- [Methionine deficiency co-treated with Choline deficiency co-treated with Folic Acid deficiency] results in decreased methylation of ISCA1 gene (PMID 20938992)
- [1,2-Dimethylhydrazine co-treated with Folic Acid] results in decreased expression of ISCA2 mRNA (PMID 22206623)
- [1,2-Dimethylhydrazine co-treated with Folic Acid] results in decreased expression of ISCU mRNA (PMID 22206623)
- Folic Acid inhibits the reaction [1,2-Dimethylhydrazine results in increased expression of ISG15 mRNA] (PMID 22206623)
- Folic Acid inhibits the reaction [Homocysteine affects the expression of ISL1 mRNA] (PMID 19638421)
- Inositol promotes the reaction [Folic Acid inhibits the reaction [Homocysteine affects the expression of ISL1 mRNA]] (PMID 19638421)
- [Methionine deficiency co-treated with Choline deficiency co-treated with Folic Acid deficiency] results in increased methylation of ISL2 gene (PMID 20938992)
- [1,2-Dimethylhydrazine co-treated with Folic Acid] results in increased expression of ISLR mRNA (PMID 22206623)
- [Methionine deficiency co-treated with Choline deficiency co-treated with Folic Acid deficiency] results in increased expression of ISLR mRNA (PMID 20938992)
- [Methionine deficiency co-treated with Choline deficiency co-treated with Folic Acid deficiency] results in decreased methylation of ISLR2 gene (PMID 20938992)
- [1,2-Dimethylhydrazine co-treated with Folic Acid] results in decreased expression of ISOC1 mRNA (PMID 22206623)
- [Methionine deficiency co-treated with Choline deficiency co-treated with Folic Acid deficiency] results in decreased expression of ISOC1 mRNA (PMID 20938992)
- [Methionine deficiency co-treated with Choline deficiency co-treated with Folic Acid deficiency] results in decreased methylation of ISOC1 gene (PMID 20938992)
- [1,2-Dimethylhydrazine co-treated with Folic Acid] results in decreased expression of IST1 mRNA (PMID 22206623)
- [1,2-Dimethylhydrazine co-treated with Folic Acid] results in decreased expression of ISX mRNA (PMID 22206623)
- [1,2-Dimethylhydrazine co-treated with Folic Acid] results in decreased expression of ISY1 mRNA (PMID 22206623)
- [Methionine deficiency co-treated with Choline deficiency co-treated with Folic Acid deficiency] results in decreased methylation of ISY1 gene (PMID 20938992)
- [1,2-Dimethylhydrazine co-treated with Folic Acid] results in decreased expression of ISYNA1 mRNA (PMID 22206623)
- [Methionine deficiency co-treated with Choline deficiency co-treated with Folic Acid deficiency] results in increased expression of ISYNA1 mRNA (PMID 20938992)
- [Methionine deficiency co-treated with Choline deficiency co-treated with Folic Acid deficiency] results in increased methylation of ISYNA1 gene (PMID 20938992)
- [1,2-Dimethylhydrazine co-treated with Folic Acid] results in decreased expression of ITFG1 mRNA (PMID 22206623)
- [1,2-Dimethylhydrazine co-treated with Folic Acid] results in decreased expression of ITFG2 mRNA (PMID 22206623)
- [Methionine deficiency co-treated with Choline deficiency co-treated with Folic Acid deficiency] results in increased expression of ITGA4 mRNA (PMID 20938992)
- [Methionine deficiency co-treated with Choline deficiency co-treated with Folic Acid deficiency] results in increased expression of ITGA6 mRNA (PMID 20938992)
- [Methionine co-treated with Choline co-treated with Folic Acid co-treated with Betaine co-treated with Vitamin B 12 co-treated with Zinc] results in decreased expression of ITGA8 mRNA (PMID 33549593)
- [Methionine deficiency co-treated with Choline deficiency co-treated with Folic Acid deficiency] results in increased expression of ITGA8 mRNA (PMID 20938992)
- [1,2-Dimethylhydrazine co-treated with Folic Acid] results in increased expression of ITGA9 mRNA (PMID 22206623)
- [Methionine deficiency co-treated with Choline deficiency co-treated with Folic Acid deficiency] results in increased expression of ITGAM mRNA (PMID 20938992)
- [Methionine deficiency co-treated with Choline deficiency co-treated with Folic Acid deficiency] results in decreased methylation of and results in increased expression of ITGAV (PMID 20938992)
- [Methionine deficiency co-treated with Choline deficiency co-treated with Folic Acid deficiency] results in decreased methylation of ITGAV gene (PMID 20938992)
- [Methionine deficiency co-treated with Choline deficiency co-treated with Folic Acid deficiency] results in increased expression of ITGAX mRNA (PMID 20938992)
- Folic Acid inhibits the reaction [1,2-Dimethylhydrazine results in increased expression of ITGB1 mRNA] (PMID 22206623)
- [Methionine deficiency co-treated with Choline deficiency co-treated with Folic Acid deficiency] results in increased expression of ITGB2 mRNA (PMID 20938992)
- Folic Acid inhibits the reaction [1,2-Dimethylhydrazine results in increased expression of ITGB3 mRNA] (PMID 22206623)
- [Methionine deficiency co-treated with Choline deficiency co-treated with Folic Acid deficiency] results in increased expression of ITGB3BP mRNA (PMID 20938992)
- [1,2-Dimethylhydrazine co-treated with Folic Acid] results in decreased expression of ITGB4 mRNA (PMID 22206623)
- [Methionine co-treated with Choline co-treated with Folic Acid co-treated with Betaine co-treated with Vitamin B 12 co-treated with Zinc] results in decreased expression of ITGB4 mRNA (PMID 33549593)
- [Methionine deficiency co-treated with Choline deficiency co-treated with Folic Acid deficiency] results in decreased methylation of and results in increased expression of ITGB4 (PMID 20938992)
- [Methionine deficiency co-treated with Choline deficiency co-treated with Folic Acid deficiency] results in decreased methylation of ITGB4 gene (PMID 20938992)
- [Methionine deficiency co-treated with Choline deficiency co-treated with Folic Acid deficiency] results in increased expression of ITGB4 mRNA (PMID 20938992)
- [1,2-Dimethylhydrazine co-treated with Folic Acid] results in decreased expression of ITGB5 mRNA (PMID 22206623)
- [Methionine deficiency co-treated with Choline deficiency co-treated with Folic Acid deficiency] results in increased expression of ITGB6 mRNA (PMID 20938992)
- [Methionine deficiency co-treated with Choline deficiency co-treated with Folic Acid deficiency] results in increased expression of ITGB8 mRNA (PMID 20938992)
- [Methionine deficiency co-treated with Choline deficiency co-treated with Folic Acid deficiency] results in increased methylation of ITGB8 gene (PMID 20938992)
- [Methionine deficiency co-treated with Choline deficiency co-treated with Folic Acid deficiency] results in increased expression of ITGBL1 mRNA (PMID 20938992)
- icariin inhibits the reaction [Folic Acid results in increased expression of ITIH4 protein] (PMID 38272249)
- [Methionine deficiency co-treated with Choline deficiency co-treated with Folic Acid deficiency] results in increased expression of ITIH5 mRNA (PMID 20938992)
- [1,2-Dimethylhydrazine co-treated with Folic Acid] results in decreased expression of ITLN1 mRNA (PMID 22206623)
- Folic Acid inhibits the reaction [1,2-Dimethylhydrazine results in decreased expression of ITM2A mRNA] (PMID 22206623)
- Folic Acid inhibits the reaction [1,2-Dimethylhydrazine results in increased expression of ITM2C mRNA] (PMID 22206623)
- [1,2-Dimethylhydrazine co-treated with Folic Acid] results in decreased expression of ITPA mRNA (PMID 22206623)
- Folic Acid inhibits the reaction [1,2-Dimethylhydrazine results in increased expression of ITPK1 mRNA] (PMID 22206623)
- [Methionine deficiency co-treated with Choline deficiency co-treated with Folic Acid deficiency] results in increased methylation of ITPKA gene (PMID 20938992)
- [Methionine deficiency co-treated with Choline deficiency co-treated with Folic Acid deficiency] results in decreased methylation of ITPKB gene (PMID 20938992)
- [1,2-Dimethylhydrazine co-treated with Folic Acid] results in decreased expression of ITPKC mRNA (PMID 22206623)
- [Methionine deficiency co-treated with Choline deficiency co-treated with Folic Acid deficiency] results in decreased methylation of ITPKC gene (PMID 20938992)
- Folic Acid inhibits the reaction [1,2-Dimethylhydrazine results in decreased expression of ITPR1 mRNA] (PMID 22206623)
- Folic Acid inhibits the reaction [1,2-Dimethylhydrazine results in decreased expression of ITPR2 mRNA] (PMID 22206623)
- [Methionine deficiency co-treated with Choline deficiency co-treated with Folic Acid deficiency] results in increased expression of ITPR3 mRNA (PMID 20938992)
- [1,2-Dimethylhydrazine co-treated with Folic Acid] results in decreased expression of ITPRID2 mRNA (PMID 22206623)
- [1,2-Dimethylhydrazine co-treated with Folic Acid] results in increased expression of ITSN2 mRNA (PMID 22206623)
- [Methionine deficiency co-treated with Choline deficiency co-treated with Folic Acid deficiency] results in increased expression of IVNS1ABP mRNA (PMID 20938992)
- [Methionine deficiency co-treated with Choline deficiency co-treated with Folic Acid deficiency] results in decreased methylation of IWS1 gene (PMID 20938992)
- [1,2-Dimethylhydrazine co-treated with Folic Acid] results in decreased expression of JADE1 mRNA (PMID 22206623)
- [1,2-Dimethylhydrazine co-treated with Folic Acid] results in increased expression of JADE2 mRNA (PMID 22206623)
- [1,2-Dimethylhydrazine co-treated with Folic Acid] results in decreased expression of JAGN1 mRNA (PMID 22206623)
- Folic Acid inhibits the reaction [1,2-Dimethylhydrazine results in decreased expression of JAK2 mRNA] (PMID 22206623)
- [1,2-Dimethylhydrazine co-treated with Folic Acid] results in increased expression of JAKMIP1 mRNA (PMID 22206623)
- [Methionine deficiency co-treated with Choline deficiency co-treated with Folic Acid deficiency] results in increased methylation of JAKMIP1 gene (PMID 20938992)
- Folic Acid inhibits the reaction [1,2-Dimethylhydrazine results in increased expression of JAM2 mRNA] (PMID 22206623)
- [Methionine deficiency co-treated with Choline deficiency co-treated with Folic Acid deficiency] results in decreased methylation of JARID2 gene (PMID 20938992)
- [1,2-Dimethylhydrazine co-treated with Folic Acid] results in increased expression of JCAD mRNA (PMID 22206623)
- [1,2-Dimethylhydrazine co-treated with Folic Acid] results in decreased expression of JCHAIN mRNA (PMID 22206623)
- Folic Acid inhibits the reaction [1,2-Dimethylhydrazine results in increased expression of JDP2 mRNA] (PMID 22206623)
- [1,2-Dimethylhydrazine co-treated with Folic Acid] results in decreased expression of JKAMP mRNA (PMID 22206623)
- [1,2-Dimethylhydrazine co-treated with Folic Acid] results in increased expression of JMJD1C mRNA (PMID 22206623)
- Folic Acid inhibits the reaction [1,2-Dimethylhydrazine results in increased expression of JMJD6 mRNA] (PMID 22206623)
- [1,2-Dimethylhydrazine co-treated with Folic Acid] results in increased expression of JOSD1 mRNA (PMID 22206623)
- [Methionine deficiency co-treated with Choline deficiency co-treated with Folic Acid deficiency] results in decreased methylation of JPH1 gene (PMID 20938992)
- [1,2-Dimethylhydrazine co-treated with Folic Acid] results in decreased expression of JPT1 mRNA (PMID 22206623)
- [Methionine deficiency co-treated with Choline deficiency co-treated with Folic Acid deficiency] results in increased expression of JPT1 mRNA (PMID 20938992)
- [Methionine deficiency co-treated with Choline deficiency co-treated with Folic Acid deficiency] results in increased expression of JRK mRNA (PMID 20938992)
- [1,2-Dimethylhydrazine co-treated with Folic Acid] results in decreased expression of JTB mRNA (PMID 22206623)
- [1,2-Dimethylhydrazine co-treated with Folic Acid] results in decreased expression of JUN mRNA (PMID 22206623)
- [Methionine deficiency co-treated with Choline deficiency co-treated with Folic Acid deficiency] results in increased expression of JUN mRNA (PMID 20938992)
- [1,2-Dimethylhydrazine co-treated with Folic Acid] results in decreased expression of JUND mRNA (PMID 22206623)
- [Methionine deficiency co-treated with Choline deficiency co-treated with Folic Acid deficiency] results in increased methylation of JUND gene (PMID 20938992)
- [1,2-Dimethylhydrazine co-treated with Folic Acid] results in decreased expression of KALRN mRNA (PMID 22206623)
- [1,2-Dimethylhydrazine co-treated with Folic Acid] results in increased expression of KANK2 mRNA (PMID 22206623)
- [1,2-Dimethylhydrazine co-treated with Folic Acid] results in decreased expression of KANK3 mRNA (PMID 22206623)
- [Methionine deficiency co-treated with Choline deficiency co-treated with Folic Acid deficiency] results in decreased methylation of KANK4 gene (PMID 20938992)
- [1,2-Dimethylhydrazine co-treated with Folic Acid] results in increased expression of KANTR mRNA (PMID 22206623)
- [1,2-Dimethylhydrazine co-treated with Folic Acid] results in decreased expression of KAT14 mRNA (PMID 22206623)
- Folic Acid inhibits the reaction [1,2-Dimethylhydrazine results in increased expression of KAT5 mRNA] (PMID 22206623)
- [Methionine deficiency co-treated with Choline deficiency co-treated with Folic Acid deficiency] results in decreased methylation of KAT6B gene (PMID 20938992)
- [1,2-Dimethylhydrazine co-treated with Folic Acid] results in decreased expression of KAT8 mRNA (PMID 22206623)
- [1,2-Dimethylhydrazine co-treated with Folic Acid] results in decreased expression of KATNA1 mRNA (PMID 22206623)
- [1,2-Dimethylhydrazine co-treated with Folic Acid] results in increased expression of KATNB1 mRNA (PMID 22206623)
- [Methionine deficiency co-treated with Choline deficiency co-treated with Folic Acid deficiency] results in increased expression of KATNB1 mRNA (PMID 20938992)
- [Methionine deficiency co-treated with Choline deficiency co-treated with Folic Acid deficiency] results in increased methylation of KAZALD1 gene (PMID 20938992)
- [Methionine deficiency co-treated with Choline deficiency co-treated with Folic Acid deficiency] results in decreased methylation of KBTBD12 gene (PMID 20938992)
- Folic Acid inhibits the reaction [1,2-Dimethylhydrazine results in decreased expression of KBTBD2 mRNA] (PMID 22206623)
- [Methionine deficiency co-treated with Choline deficiency co-treated with Folic Acid deficiency] results in increased expression of KBTBD3 mRNA (PMID 20938992)
- [1,2-Dimethylhydrazine co-treated with Folic Acid] results in decreased expression of KBTBD4 mRNA (PMID 22206623)
- [1,2-Dimethylhydrazine co-treated with Folic Acid] results in decreased expression of KCMF1 mRNA (PMID 22206623)
- [Methionine deficiency co-treated with Choline deficiency co-treated with Folic Acid deficiency] results in increased methylation of KCNA2 gene (PMID 20938992)
- [Methionine deficiency co-treated with Choline deficiency co-treated with Folic Acid deficiency] results in increased methylation of KCNA3 gene (PMID 20938992)
- [Methionine deficiency co-treated with Choline deficiency co-treated with Folic Acid deficiency] results in increased expression of KCNAB1 mRNA (PMID 20938992)
- [Methionine deficiency co-treated with Choline deficiency co-treated with Folic Acid deficiency] results in increased expression of KCNAB2 mRNA (PMID 20938992)
- [Methionine deficiency co-treated with Choline deficiency co-treated with Folic Acid deficiency] results in increased methylation of KCNC1 gene (PMID 20938992)
- [1,2-Dimethylhydrazine co-treated with Folic Acid] results in decreased expression of KCNE3 mRNA (PMID 22206623)
- [Methionine deficiency co-treated with Choline deficiency co-treated with Folic Acid deficiency] results in increased expression of KCNE3 mRNA (PMID 20938992)
- [Methionine deficiency co-treated with Choline deficiency co-treated with Folic Acid deficiency] results in increased methylation of KCNF1 gene (PMID 20938992)
- [Methionine deficiency co-treated with Choline deficiency co-treated with Folic Acid deficiency] results in increased methylation of KCNG1 gene (PMID 20938992)
- [Methionine deficiency co-treated with Choline deficiency co-treated with Folic Acid deficiency] results in decreased methylation of KCNG3 gene (PMID 20938992)
- [Methionine deficiency co-treated with Choline deficiency co-treated with Folic Acid deficiency] results in increased expression of KCNIP3 mRNA (PMID 20938992)
- [1,2-Dimethylhydrazine co-treated with Folic Acid] results in increased expression of KCNJ10 mRNA (PMID 22206623)
- [Methionine deficiency co-treated with Choline deficiency co-treated with Folic Acid deficiency] results in decreased expression of KCNJ15 mRNA (PMID 20938992)
- [Methionine deficiency co-treated with Choline deficiency co-treated with Folic Acid deficiency] results in increased expression of KCNK1 mRNA (PMID 20938992)
- [Methionine deficiency co-treated with Choline deficiency co-treated with Folic Acid deficiency] results in decreased methylation of KCNK10 gene (PMID 20938992)
- [Methionine deficiency co-treated with Choline deficiency co-treated with Folic Acid deficiency] results in decreased expression of KCNK12 mRNA (PMID 20938992)
- [Methionine deficiency co-treated with Choline deficiency co-treated with Folic Acid deficiency] results in decreased methylation of KCNK12 gene (PMID 20938992)
- [Methionine deficiency co-treated with Choline deficiency co-treated with Folic Acid deficiency] results in decreased methylation of and results in increased expression of KCNK13 (PMID 20938992)
- [Methionine deficiency co-treated with Choline deficiency co-treated with Folic Acid deficiency] results in decreased methylation of KCNK13 gene (PMID 20938992)
- [Methionine deficiency co-treated with Choline deficiency co-treated with Folic Acid deficiency] results in increased expression of KCNK13 mRNA (PMID 20938992)
- [1,2-Dimethylhydrazine co-treated with Folic Acid] results in decreased expression of KCNK6 mRNA (PMID 22206623)
- [Folic Acid co-treated with sodium arsenite] results in decreased methylation of KCNK9 mRNA (PMID 22959928)
- [Methionine deficiency co-treated with Choline deficiency co-treated with Folic Acid deficiency] results in decreased methylation of KCNK9 gene (PMID 20938992)
- [Methionine deficiency co-treated with Choline deficiency co-treated with Folic Acid deficiency] results in increased expression of KCNN4 mRNA (PMID 20938992)
- [Methionine deficiency co-treated with Choline deficiency co-treated with Folic Acid deficiency] results in increased methylation of KCNQ2 gene (PMID 20938992)
- [Methionine deficiency co-treated with Choline deficiency co-treated with Folic Acid deficiency] results in increased methylation of KCNQ3 gene (PMID 20938992)
- [Methionine deficiency co-treated with Choline deficiency co-treated with Folic Acid deficiency] results in increased methylation of KCNQ4 gene (PMID 20938992)
- [Methionine deficiency co-treated with Choline deficiency co-treated with Folic Acid deficiency] results in increased methylation of KCNS3 gene (PMID 20938992)
- [Methionine deficiency co-treated with Choline deficiency co-treated with Folic Acid deficiency] results in increased methylation of KCNV1 gene (PMID 20938992)
- [Methionine deficiency co-treated with Choline deficiency co-treated with Folic Acid deficiency] results in decreased methylation of KCNV2 gene (PMID 20938992)
- [Methionine deficiency co-treated with Choline deficiency co-treated with Folic Acid deficiency] results in increased methylation of KCTD1 gene (PMID 20938992)
- [1,2-Dimethylhydrazine co-treated with Folic Acid] results in decreased expression of KCTD10 mRNA (PMID 22206623)
- [Methionine deficiency co-treated with Choline deficiency co-treated with Folic Acid deficiency] results in decreased methylation of KCTD11 gene (PMID 20938992)
- Folic Acid inhibits the reaction [1,2-Dimethylhydrazine results in decreased expression of KCTD12 mRNA] (PMID 22206623)
- [1,2-Dimethylhydrazine co-treated with Folic Acid] results in decreased expression of KCTD13 mRNA (PMID 22206623)
- [Methionine deficiency co-treated with Choline deficiency co-treated with Folic Acid deficiency] results in increased methylation of KCTD13 gene (PMID 20938992)
- [Methionine deficiency co-treated with Choline deficiency co-treated with Folic Acid deficiency] results in decreased methylation of KCTD15 gene (PMID 20938992)
- [1,2-Dimethylhydrazine co-treated with Folic Acid] results in decreased expression of KCTD17 mRNA (PMID 22206623)
- [Methionine deficiency co-treated with Choline deficiency co-treated with Folic Acid deficiency] results in increased expression of KCTD17 mRNA (PMID 20938992)
- [1,2-Dimethylhydrazine co-treated with Folic Acid] results in decreased expression of KCTD2 mRNA (PMID 22206623)
- [1,2-Dimethylhydrazine co-treated with Folic Acid] results in increased expression of KCTD20 mRNA (PMID 22206623)
- [Methionine deficiency co-treated with Choline deficiency co-treated with Folic Acid deficiency] results in decreased methylation of KCTD20 gene (PMID 20938992)
- Folic Acid inhibits the reaction [1,2-Dimethylhydrazine results in increased expression of KCTD3 mRNA] (PMID 22206623)
- [1,2-Dimethylhydrazine co-treated with Folic Acid] results in decreased expression of KCTD6 mRNA (PMID 22206623)
- Folic Acid inhibits the reaction [1,2-Dimethylhydrazine results in increased expression of KDELR1 mRNA] (PMID 22206623)
- [Methionine deficiency co-treated with Choline deficiency co-treated with Folic Acid deficiency] results in increased expression of KDELR3 mRNA (PMID 20938992)
- [Methionine deficiency co-treated with Choline deficiency co-treated with Folic Acid deficiency] results in increased methylation of KDM1A gene (PMID 20938992)
- [1,2-Dimethylhydrazine co-treated with Folic Acid] results in increased expression of KDM2B mRNA (PMID 22206623)
- [Methionine deficiency co-treated with Choline deficiency co-treated with Folic Acid deficiency] results in decreased methylation of KDM2B gene (PMID 20938992)
- [1,2-Dimethylhydrazine co-treated with Folic Acid] results in decreased expression of KDM4A mRNA (PMID 22206623)
- [1,2-Dimethylhydrazine co-treated with Folic Acid] results in increased expression of KDM4B mRNA (PMID 22206623)
- Folic Acid inhibits the reaction [1,2-Dimethylhydrazine results in decreased expression of KDM4C mRNA] (PMID 22206623)
- [1,2-Dimethylhydrazine co-treated with Folic Acid] results in increased expression of KDM5B mRNA (PMID 22206623)
- [1,2-Dimethylhydrazine co-treated with Folic Acid] results in decreased expression of KDM5C mRNA (PMID 22206623)
- [Methionine deficiency co-treated with Choline deficiency co-treated with Folic Acid deficiency] results in decreased methylation of KDM5C gene (PMID 20938992)
- [Methionine deficiency co-treated with Choline deficiency co-treated with Folic Acid deficiency] results in increased methylation of KDM6B gene (PMID 20938992)
- [Methionine deficiency co-treated with Choline deficiency co-treated with Folic Acid deficiency] results in increased methylation of KDM8 gene (PMID 20938992)
- [1,2-Dimethylhydrazine co-treated with Folic Acid] results in decreased expression of KDR mRNA (PMID 22206623)
- [Methionine deficiency co-treated with Choline deficiency co-treated with Folic Acid deficiency] results in decreased expression of KDR mRNA (PMID 20938992)
- [Methionine deficiency co-treated with Choline deficiency co-treated with Folic Acid deficiency] results in decreased methylation of KDR gene (PMID 20938992)
- [1,2-Dimethylhydrazine co-treated with Folic Acid] results in decreased expression of KEAP1 mRNA (PMID 22206623)
- Folic Acid inhibits the reaction [sodium arsenite results in increased expression of KEAP1 protein] (PMID 39720976)
- [1,2-Dimethylhydrazine co-treated with Folic Acid] results in increased expression of KHDRBS1 mRNA (PMID 22206623)
- [Methionine deficiency co-treated with Choline deficiency co-treated with Folic Acid deficiency] results in increased expression of KIF12 mRNA (PMID 20938992)
- Folic Acid inhibits the reaction [1,2-Dimethylhydrazine results in decreased expression of KIF16B mRNA] (PMID 22206623)
- [Methionine deficiency co-treated with Choline deficiency co-treated with Folic Acid deficiency] results in increased expression of KIF18A mRNA (PMID 20938992)
- [Methionine deficiency co-treated with Choline deficiency co-treated with Folic Acid deficiency] results in increased expression of KIF1A mRNA (PMID 20938992)
- [Methionine deficiency co-treated with Choline deficiency co-treated with Folic Acid deficiency] results in increased methylation of KIF1A gene (PMID 20938992)
- [1,2-Dimethylhydrazine co-treated with Folic Acid] results in increased expression of KIF1B mRNA (PMID 22206623)
